Equation: D-mannose(out) + N(pros)-phospho-L-histidyl-[protein] = D-mannose 6-phosphate(in) + L-histidyl-[protein]
Participants:
- D-mannose [D-mannopyranose] (outside): CHEBI:4208; formula C6H12O6, charge 0; SMILES OC[C@H]1OC(O)[C@@H](O)[C@@H](O)[C@@H]1O
- N(pros)-phospho-L-histidyl-[protein]: GENERIC:9746; reactive part N(pros)-phospho-L-histidine residue (CHEBI:64837)
- D-mannose 6-phosphate [D-mannopyranose 6-phosphate(2−)] (inside): CHEBI:58735; formula C6H11O9P, charge -2; SMILES O=P([O-])([O-])OC[C@H]1OC(O)[C@@H](O)[C@@H](O)[C@@H]1O
- L-histidyl-[protein]: GENERIC:9745; reactive part L-histidine residue (CHEBI:29979)
Reaction SMILES (left to right): OC[C@H]1OC(O)[C@@H](O)[C@@H](O)[C@@H]1O.*N[C@@H](CC1=CN=CN1P(=O)([O-])[O-])C(*)=O>>O=P([O-])([O-])OC[C@H]1OC(O)[C@@H](O)[C@@H](O)[C@@H]1O.*N[C@@H](CC1=CNC=N1)C(*)=O
Status: approved, transport across a membrane, chemically balanced.

Enzymes curated in Swiss-Prot (8 proteins, 7 organisms):
- Escherichia coli (strain K12): manX (P69797; experimental; PMID:2681202, PMID:8262947)
- Bacillus subtilis (strain 168): manR (O31644); manP (O31645)
- Corynebacterium glutamicum (strain ATCC 13032 / DSM 20300 / JCM 1318 / BCRC 11384 / CCUG 27702 / LMG 3730 / NBRC 12168 / NCIMB 10025 / NRRL B-2784 / 534): ptsM (Q46072)
- Escherichia coli O157:H7: manX (P69799; by similarity)
- Escherichia coli O6:H1 (strain CFT073 / ATCC 700928 / UPEC): manX (P69798; by similarity)
- Shigella flexneri: manX (P69800; by similarity)
- Streptococcus pyogenes serotype M6 (strain ATCC BAA-946 / MGAS10394): manX (Q5XAF5; by similarity)

Literature: PMID:7811395, PMID:2947241, PMID:8262947, PMID:2999119, PMID:2951378, PMID:8774730

Enzyme classification: EC 2.7.1.191, protein-N(pi)-phosphohistidine--D-mannose phosphotransferase
Gene Ontology function: GO:0022870 protein-N(PI)-phosphohistidine-mannose phosphotransferase system transporter activity
Cross-references: MetaCyc RXN-15087; EcoCyc TRANS-RXN-165; KEGG R02630
Rhea entry RHEA:49232.
